O,O-diisopropyl-S-benzylthiophosphate
Mus musculus, Comparative Toxicogenomics Database, MeSH C009897

Interactions in context:
- O,O-diisopropyl-S-benzylthiophosphate binds to and results in increased activity of NR1I2 protein (PMID 21115097)
